MNXR144906: ammonia,ubiquinol:oxygen oxidoreductase

Reaction: ubiquinol-2 (MNXM13204) + NH4(+) (MNXM729302) + O2 (MNXM735438) = H(+) (MNXM1) + ubiquinone-2 (MNXM723089) + hydroxylamine (MNXM730229) + H2O (WATER)
Mass and charge balanced.
Compounds:
- ubiquinol-2 (MNXM13204; chebi:167578), C19H28O4, charge 0, SMILES COC1=C(O)C(C)=C(C/C=C(\C)CCC=C(C)C)C(O)=C1OC
- NH4(+) (MNXM729302; chebi:28938), H4N, charge 1, SMILES [H][N+]([H])([H])[H]
- O2 (MNXM735438; chebi:15379), O2, charge 0, SMILES O=O
- H(+) (MNXM1; mnx:PROTON), H, charge 1, SMILES [H+]
- ubiquinone-2 (MNXM723089; chebi:46372), C19H26O4, charge 0, SMILES COC1=C(OC)C(=O)C(C/C=C(\C)CCC=C(C)C)=C(C)C1=O
- hydroxylamine (MNXM730229; chebi:15429), H3NO, charge 0, SMILES [H]ON([H])[H]
- H2O (WATER; mnx:WATER), H2O, charge 0, SMILES [H]O[H]
EC numbers: 1.14.99.39 (ammonia monooxygenase)

The same reaction in each source database:
- ModelSEED rxn14010 (ammonia,ubiquinol:oxygen oxidoreductase; R00148; ammonia monooxygenase): O2 + NH3 + QH2 = H2O + H+ + Hydroxylamine + Q
